Regulon: GntR regulon
Organism: Pseudomonas putida KT2440
Source: RegPrecise 3
Regulator type: Transcription factor
Regulation mode: repressor
Size: 3 genes in 3 operons
Method: comparative genomics reconstruction; positions are relative to the first gene's start codon
Biological process: Gluconate utilization
Effector: Gluconate
Regulator family: LacI
Regulator locus tag: PP3415
Regulog: GntR - Pseudomonadaceae

Regulated operons:
- gntR. Sites: GTGAGATAGCGCTGTCTCGC at -191 (score 5.9); CTGAGACAGCGCTACCTTAG at -62 (score 6). Genes: gntR (PP3415): Gluconate utilization transcriptional regulator GntR, LacI family.
- gntT. Site: CAAAGACAGCGCTACCCCAA at -88 (score 5.5). Genes: gntT (PP3417): High-affinity H+/gluconate symporter.
- gntK. Sites: CTAAGGTAGCGCTGTCTCAG at -164 (score 6); GCGAGACAGCGCTATCTCAC at -35 (score 5.9). Genes: gntK (PP3416): Thermoresistant gluconokinase (EC 2.7.1.12).
